Threonine and Lysine Metabolism in an organism that the file does not name
Subsystem of Published model iRS605_fixed, a genome-scale metabolic model of an organism that the file does not name. It holds 15 reactions.
The model file names no subsystems; reactions are grouped by the subsystem or pathway that their identifiers have in BiGG, VMH, KEGG or MetaCyc, so a group may be only a fragment of its pathway.

- L-Aspartate + ATP ⇌ 4-Phospho-L-aspartate + ADP in the cytosol. aspartate kinase (EC 2.7.2.4), no gene assigned.
- L-Aspartate 4-semialdehyde + NADP+ + Phosphate ⇌ 4-Phospho-L-aspartate + H+ + NADPH in the cytosol. aspartate-semialdehyde dehydrogenase (EC 1.2.1.11), no gene assigned.
- L-Homoserine + NADP+ ⇌ L-Aspartate 4-semialdehyde + H+ + NADPH in the cytosol. homoserine dehydrogenase (NADPH) (EC 1.1.1.3), no gene assigned.
- L-Aspartate 4-semialdehyde + Pyruvate → 2,3-Dihydrodipicolinate + 2 H2O + H+ in the cytosol. dihydrodipicolinate synthase, no gene assigned.
- 2,3-Dihydrodipicolinate + H+ + NADPH → NADP+ + 2,3,4,5-Tetrahydrodipicolinate in the cytosol. dihydrodipicolinate reductase (NADPH) (EC 1.3.1.26), no gene assigned.
- H2O + Succinyl-CoA + 2,3,4,5-Tetrahydrodipicolinate → CoA + N-Succinyl-2-L-amino-6-oxoheptanedioate in the cytosol. tetrahydropicolinate succinylase (EC 2.3.1.117), no gene assigned.
- 2-Oxoglutarate + N-Succinyl-LL-2,6-diaminoheptanedioate ⇌ L-Glutamate + N-Succinyl-2-L-amino-6-oxoheptanedioate in the cytosol. succinyldiaminopimelate transaminase (EC 2.6.1.17), no gene assigned.
- ATP + L-Homoserine → ADP + H+ + O-Phospho-L-homoserine in the cytosol. homoserine kinase (EC 2.7.1.39), no gene assigned.
- H2O + O-Phospho-L-homoserine → Phosphate + L-Threonine in the cytosol. threonine synthase (EC 4.2.3.1), no gene assigned.
- L-Threonine ⇌ Acetaldehyde + Glycine in the cytosol. threonine aldolase (EC 4.1.2.48, 4.1.2.5), no gene assigned.
- H2O + N-Succinyl-LL-2,6-diaminoheptanedioate → LL-2,6-Diaminoheptanedioate + Succinate in the cytosol. succinyl-diaminopimelate desuccinylase (EC 3.5.1.18), no gene assigned.
- LL-2,6-Diaminoheptanedioate ⇌ meso-2,6-Diaminoheptanedioate in the cytosol. diaminopimelate epimerase (EC 5.1.1.7), no gene assigned.
- meso-2,6-Diaminoheptanedioate + H+ → CO2 + L-Lysine in the cytosol. diaminopimelate decarboxylase (EC 4.1.1.20), no gene assigned.
- L-Lysine ⇌ (3S)-3,6-Diaminohexanoate in the cytosol. lysine 2,3-aminomutase (EC 5.4.3.2), no gene assigned.
- H+ + L-Lysine → 1,5-Diaminopentane + CO2 in the cytosol. lysine decarboxylase (EC 4.1.1.18), no gene assigned.